Organism: Mus musculus

Ligands in cell-cell communication lists:
[this receptor] (Protocadherin beta-14): listed by ConnectomeDB2025; PMID 25171406

Receptor: Pcdhb14
Protein name: Protocadherin beta-14